EC 3.4.22.28: picornain 3C (BRENDA) (part 1 of 7)
Reaction: Selective cleavage of Gln-/-Gly bond in the poliovirus polyprotein. In other picornavirus reactions Glu may be substituted for Gln, and Ser or Thr for Gly
Class: Hydrolases > Acting on peptide bonds (peptidases) > Cysteine endopeptidases
Synonyms: 3C protease, 3C protein, 3C proteinase, 3C-like protease, 3CL, 3cLpro, 3CP, 3Cpro, 3Cpro protease, coxsackievirus 3C proteinase, cysteine proteinase 3C, foot-and-mouth protease 3C, HAC 3C, hepatitis A virus 3C proteinase, nonstructural 3 protease, NS3 protease, NS6 protease, P3C, picornain 3C, picornain-3C, picornavirus endopeptidase 3C, poliovirus protease 3C, poliovirus proteinase 3C, protease 3C, proteinase, foot-and-mouth-disease virus, 3C, proteinase, picornavirus, 3C, proteinase, poliovirus, 3C, proteinase, rhinovirus, 3C, rhinovirus protease 3C, SV3CP, tomato ringspot nepovirus 3C-related protease

Kräusslich, H.G.; Wimmer, E. Viral proteinases (1988), Annu. Rev. Biochem., 57, 701-754.
Organisms: coxsackievirus, echovirus, Encephalomyocarditis virus, Enterovirus C, Enterovirus E, Foot-and-mouth disease virus, Hepatovirus A, enterovirus, picornaviridae
Protein: human rhinovirus [enterovirus]; overview [picornaviridae]
Natural substrates and products: picornavirus polyprotein + H2O -> hydrolyzed picornavirus polyprotein (involved in proteolytic processing of virus polyprotein) [Foot-and-mouth disease virus, Enterovirus C, Encephalomyocarditis virus, enterovirus, Hepatovirus A, coxsackievirus, Enterovirus E, echovirus, picornaviridae]
Substrates and products: dansyl-Glu-Glu-Glu-Ala-Met-Glu-Gly-Ile-Thr-Asn-Lys-NH2 + H2O -> dansyl-Glu-Glu-Glu-Ala-Met-Glu + Gly-Ile-Thr-Asn-Lys-NH2 (i.e. peptide corresponding to cleavage site between poliovirus polypeptides 2A and 2B) [Enterovirus C]; L-P1-2A precursor polypeptide of encephalomyocarditis virus + H2O -> peptide P1-2A (cardioviruses) [Encephalomyocarditis virus]; no hydrolysis of cellular proteins during viral infection [Foot-and-mouth disease virus, Enterovirus C, Encephalomyocarditis virus, enterovirus, Hepatovirus A, coxsackievirus, Enterovirus E, echovirus, picornaviridae]; no maturation cleavage in picornavirus replication [Foot-and-mouth disease virus, Enterovirus C, Encephalomyocarditis virus, enterovirus, Hepatovirus A, coxsackievirus, Enterovirus E, echovirus, picornaviridae]; P1-2A precursor polypeptide of encephalomyocarditis virus + H2O -> peptide P1 + peptide 2A (cardio- and aphthoviruses) [Encephalomyocarditis virus]; picornavirus polyprotein + H2O -> hydrolyzed picornavirus polyprotein (cleavage specificity, cleavage at Glx-Gly, where Gly can be replaced by Ser, Thr, Ala, Val or Met, other picornaviruses than poliovirus) [Foot-and-mouth disease virus, Enterovirus C, Encephalomyocarditis virus, enterovirus, Hepatovirus A, coxsackievirus, Enterovirus E, echovirus, picornaviridae]; poliovirus P1 precursor polyprotein + H2O -> capsid proteins [Enterovirus C]; poliovirus polyprotein + H2O -> hydrolyzed poliovirus polyprotein (exclusive cleavage site: Gln-Gly) [Enterovirus C]
Inhibitors (-): iodoacetamide [coxsackievirus, echovirus, Encephalomyocarditis virus, enterovirus, Enterovirus C, Enterovirus E, Foot-and-mouth disease virus, Hepatovirus A, picornaviridae]; NEM [coxsackievirus, echovirus, Encephalomyocarditis virus, enterovirus, Enterovirus C, Enterovirus E, Foot-and-mouth disease virus, Hepatovirus A, picornaviridae]

Ivanoff, L.A.; Towatari, T.; Ray, J.; Korant, B.D.; Petteway, S.R. Expression and site-specific mutagenesis of the poliovirus 3C protease in Escherichia coli (1986), Proc. Natl. Acad. Sci. USA, 83, 5392-5396.
Organisms: Enterovirus C
Protein: recombinant enzyme
Substrates and products: poliovirus polyprotein + H2O -> hydrolyzed poliovirus polyprotein (exclusive cleavage site: Gln-Gly); poliovirus polyprotein + H2O -> hydrolyzed poliovirus polyprotein (proteolytic autocatalysis)
Cloning: segment of poliovirus genome: nucleotides 5438-6061

Gorbalenya, A.E.; Blinov, V.M.; Donchenko, A.P. Poliovirus-encoded proteinase 3C: a possible evolutionary link between cellular serine and cysteine proteinase families [published erratum appears in FEBS Lett 1986 May 26;201(1):179] (1986), FEBS Lett., 194, 253-257.
Organisms: Enterovirus C
Molecular weight: amino acid sequence compared to that of some other cysteine and some serine proteases

Ypma-Wong, M.F.; Semler, B.L. In vitro molecular genetics as a tool for determining the differential cleavage specificities of the poliovirus 3C proteinase (1987), Nucleic Acids Res., 15, 2069-2088.
Organisms: Enterovirus C, Enterovirus C Mahoney
Protein: type 1, i.e. Mahoney strain [Enterovirus C, Enterovirus C Mahoney]
Natural substrates and products: picornavirus polyprotein + H2O -> hydrolyzed picornavirus polyprotein (involved in proteolytic processing of virus polyprotein) [Enterovirus C, Enterovirus C Mahoney]; poliovirus polyprotein + H2O -> hydrolyzed poliovirus polyprotein (involved in proteolytic processing of poliovirus polyprotein) [Enterovirus C, Enterovirus C Mahoney]
Substrates and products: poliovirus P1 precursor polyprotein + H2O -> capsid proteins (trans-cleavage) [Enterovirus C, Enterovirus C Mahoney]; poliovirus polyprotein + H2O -> hydrolyzed poliovirus polyprotein (protease 2A cleavage at COOH-terminal Tyr-Gly bond of P1, i.e. P1/P2 junction, may be necessary before this region of the polyprotein serves as substrate for protease 3C) [Enterovirus C, Enterovirus C Mahoney]
Cloning: expressed in HeLa cells [Enterovirus C]

Bazan, J.F.; Fletterick, R.J. Viral cysteine proteases are homologous to the trypsin-like family of serine proteases: structural and functional implications (1988), Proc. Natl. Acad. Sci. USA, 85, 7872-7876.
Organisms: Enterovirus C, Enterovirus C Sabin
Protein: type 2, i.e. Sabin strain [Enterovirus C, Enterovirus C Sabin]
Substrates and products: dansyl-Glu-Glu-Glu-Ala-Met-Glu-Gly-Ile-Thr-Asn-Lys-NH2 + H2O -> dansyl-Glu-Glu-Glu-Ala-Met-Glu + Gly-Ile-Thr-Asn-Lys-NH2 (i.e. peptide corresponding to cleavage site between poliovirus polypeptides 2A and 2B) [Enterovirus C, Enterovirus C Sabin]; poliovirus P1 precursor polyprotein + H2O -> capsid proteins (trans-cleavage) [Enterovirus C, Enterovirus C Sabin]
Activators (+): no activation by Triton X-100 [Enterovirus C]
Inhibitors (-): 1,3-Dibromoacetone [Enterovirus C]; no inhibition by Triton X-100 [Enterovirus C]
Localisation: soluble (recombinant enzyme) [Enterovirus C]; soluble (native enzyme: partial) [Enterovirus C]
Molecular weight: 20000 Da [Enterovirus C]
Cloning: expressed in Escherichia coli or BL21(D3) [Enterovirus C]
Purification: recombinant enzyme [Enterovirus C]

Nicklin, M.J.H.; Harris, K.S.; Pallai, P.V.; Wimmer, E. Poliovirus proteinase 3C: large-scale expression, purification, and specific cleavage activity on natural and synthetic substrates in vitro (1988), J. Virol., 62, 4586-4593.
Organisms: Enterovirus C, Enterovirus C Mahoney
Protein: type 1, i.e. Mahoney strain; type 1, human poliovirus [Enterovirus C]; type 1, i.e. Mahoney strain [Enterovirus C Mahoney]
Inhibitors (-): 1,3-Dibromoacetone [Enterovirus C]
Molecular weight: amino acid sequences [Enterovirus C]

Knott, J.A.; Orr, D.C.; Montgomery, D.S.; Sullivan, C.A.; Weston, A. The expression and purification of human rhinovirus protease 3C (1989), Eur. J. Biochem., 182, 547-555.
Organisms: enterovirus
Protein: wild-type; recombinant enzyme; human rhinovirus; type 14
Substrates and products: Glu-Ala-Ile-Ala-Glu-Glu-Gln-Gly-Leu-Ser-Asp-Tyr-Ile-Thr + H2O -> ? (synthetic peptide spanning the 2A/2B cleavage region of human rhinovirus polyprotein)
Localisation: soluble (recombinant enzyme)
Variants: C146S (mutant protease does not cleave Glu-Ala-Ile-Ala-Glu-Glu-Gln-Gly-Leu-Ser-Asp-Tyr-Ile-Thr)
Molecular weight: amino acid composition
Stability: glycerol stabilizes during gel filtration
Purification: as expressed in Escherichia coli; mutant enzyme; recombinant enzyme; to near homogeneity

Hämmerle, T.; Hellen, C.U.T.; Wimmer, E. Site-directed mutagenesis of the putative catalytic triad of poliovirus 3C proteinase (1991), J. Biol. Chem., 266, 5412-5416.
Organisms: Enterovirus C, Enterovirus C Sabin
Protein: recombinant enzyme; type 2, i.e. Sabin strain; wild-type and catalytic site-directed mutant D85N [Enterovirus C]; type 2, i.e. Sabin strain [Enterovirus C Sabin]
Substrates and products: acetyl-Met-Glu-Ala-Leu-Phe-Gln-Gly-Pro-Leu-Gln-Tyr-Lys-Asp-Leu-NH2 + H2O -> acetyl-Met-Glu-Ala-Leu-Phe-Gln + Gly-Pro-Leu-Gln-Tyr-Lys-Asp-Leu-NH2 (corresponding to amino acid sequence flanking 2C/3A cleavage site, wild-type and mutant D85N enzyme) [Enterovirus C, Enterovirus C Sabin]; poliovirus 3ABC precursor polyprotein + H2O -> poliovirus protein 3A + poliovirus protein 3B + poliovirus protein 3C (in-cis cleavage, autocatalytical processing, cleavage sites: 3A/3B and 3B/3C, in-cis cleavage ability of D85N mutant severely impaired; product: poliovirus protein 3B is only 22 amino acids long and not detected in the assay) [Enterovirus C, Enterovirus C Sabin]; poliovirus polyprotein fragment corresponding to 2BC coding region + H2O -> ? (in-trans cleavage, wild-type and mutant D85N enzyme) [Enterovirus C, Enterovirus C Sabin]
Variants: C147S (inactive mutant enzyme) [Enterovirus C]; E71Q (inactive mutant enzyme) [Enterovirus C]; H40Y (inactive mutant enzyme) [Enterovirus C]
Cloning: expressed in Escherichia coli or BL21(D3) [Enterovirus C]
Purification: recombinant enzyme [Enterovirus C]

Miyashita, K.; Kusumi, M.; Utsumi, R.; Katayama, S.; Noda, M.; Komano, T.; Satoh, N. Site-directed mutagenesis of the putative active site residues of 3C proteinase of coxsackievirus B3: evidence of a functional relationship with trypsin-like serine proteinases (1993), Protein Eng., 6, 189-193.
Organisms: coxsackievirus
Protein: recombinant enzyme; wild-type and catalytic site-directed mutants
Substrates and products: Glu-Ala-Leu-Phe-Gln-Gly-Pro-Pro-Val + H2O -> Glu-Ala-Leu-Phe-Gln + Gly-Pro-Pro-Val (represents 2C/3A cleavage site, wild-type and C147S mutant, the latter with very reduced activity); all catalytic-site mutations result in reduction or inactivation of autocatalytic cleavage of recombinant 3C precursor protein, Cys147 to Ala mutant is inactive, Cys147 to Ser has reduced in-cis and in-trans activity
Inhibitors (-): iodoacetamide (only wild-type enzyme, not C147S-mutant)
Localisation: soluble (recombinant enzyme)
Cloning: expression as a fusion protein in Escherichia coli

Polgar, L.; Erdelyi, F.; Hajnal, E.; Low, M.; Graf, L.; Korant, B.D. Separation of native and truncated forms of poliovirus protease 3C produced in Escherichia coli (1993), Biochem. J., 290, 797-800.
Organisms: Enterovirus C
Natural substrates and products: picornavirus polyprotein + H2O -> hydrolyzed picornavirus polyprotein (involved in proteolytic processing of virus polyprotein); picornavirus polyprotein + H2O -> hydrolyzed picornavirus polyprotein (essential for processing of virus polyprotein containing structural proteins and enzymes including the protease 3C itself); poliovirus polyprotein + H2O -> hydrolyzed poliovirus polyprotein (essential for processing of virus polyprotein containing strucutral proteins and enzymes including the protease 3C itself); poliovirus polyprotein + H2O -> hydrolyzed poliovirus polyprotein (involved in proteolytic processing of poliovirus polyprotein)
Substrates and products: 2-aminobenzoyl-Nle-Nle-Nle-Glu-Ala-Leu-Phe-Gln-Gly-Pro-(4-nitro)Phe + H2O -> 2-aminobenzoyl-Nle-Nle-Nle-Glu-Ala-Leu-Phe-Gln + Gly-Pro-(4-nitro)Phe (synthetic peptide spanning the 2C/3A cleavage region of poliovirus polyprotein)
Inhibitors (-): iodoacetamide
Localisation: inclusion body (recombinant enzyme, expressed in Escherichia coli)
Subunits: monomer (1 * 25000, SDS-PAGE)
Molecular weight: 25000 Da (poliovirus, recombinant enzyme, gel filtration)
Storage: -80°C, in 0.05 M phosphate buffer, pH 6.8, 10 mM cysteine, 5 mM EDTA, 10% glycerol, stable
Cloning: expressed in Escherichia coli strain JM 109

Leong, L.E.C.; Walker, P.A.; Porter, A.G. Human rhinovirus-14 protease 3C (3Cpro) binds specifically to the 5-noncoding region of the viral RNA. Evidence that 3Cpro has different domains for the RNA binding and proteolytic activities (1993), J. Biol. Chem., 268, 25735-25739.
Organisms: enterovirus
Protein: human rhinovirus; type 14
Substrates and products: Asp-Ser-Leu-Glu-Thr-Leu-Phe-Gln-Gly-Pro-Val-Tyr-Lys-Asp-Leu-Glu + H2O -> Asp-Ser-Leu-Glu-Thr-Leu-Phe-Gln + Gly-Pro-Val-Tyr-Lys-Asp-Leu-Glu (represents 2C/3A cleavage site, wild-type and E71D, D85N, K155E mutants, not other mutants); non-proteolytic function: wild-type and H40D, E71A, C16S mutant enzymes bind specifically to 5'-noncoding region of viral RNA, not D85E or D85N mutant enzymes
KM: 1.3 mM for Asp-Ser-Leu-Glu-Thr-Leu-Phe-Gln-Gly-Pro-Val-Tyr-Lys-Asp-Leu-Glu
pH optimum: 8
Temperature optimum: 37 °C
Purification: as expressed in Escherichia coli; as fusion protein; recombinant enzyme

Bablanian, G.M.; Grubman, M.J. Characterization of the foot-and-mouth disease virus 3C protease expressed in Escherichia coli (1993), Virology, 197, 320-327.
Organisms: Foot-and-mouth disease virus
Substrates and products: foot-and-mouth-disease virus P1 precursor polyprotein + H2O -> mature structural foot-and-mouth-disease virus proteins (recombinant foot-and-mouth-disease virus enzyme, cleaves VP3-VP1 site, followed by VP0-VP3 and VP1-2A site (least efficiently), kinetic of P1 processing; product: VPO-VP3 + VP1-2A (enzyme from supernatant), VPO + VP3 + VP1 (pellet enzyme)); foot-and-mouth-disease virus P1-2A polyprotein + H2O -> mature structural foot-and-mouth-disease virus proteins (recombinant foot-and-mouth-disease virus enzyme, cleaves VP3-VP1 site initially, followed by VP0-VP3 and VP1-2A site (least efficiently), kinetic of P1-processing; product: VPO-VP3 + VP1-2A (enzyme from supernatant), VPO + VP3 + VP1 (pellet enzyme)); foot-and-mouth-disease virus P2 precursor protein + H2O -> foot-and-mouth-disease virus protein 2B + foot-and-mouth-disease virus protein 2C + foot-and-mouth-disease virus protein 2A-2B
Localisation: membrane (recombinant enzyme); soluble (recombinant enzyme)
Cloning: cloned into a plasmid under the control of the bacteriophage T7 promoter, expressed both in an in vito transcription-translation system and in vivo in an Escherichia coli system containig an inducible T7 RNA polymerase

Chernaia, M.M.; Malcolm, B.A.; Allaire, M.; James, M.N.G. Hepatitis A virus 3C proteinase: some properties, crystallization and preliminary crystallographic characterization (1993), J. Mol. Biol., 234, 890-893.
Organisms: Hepatovirus A
Protein: recombinant enzyme; C172A and C24S/C172A
Subunits: monomer (1 * 24000, SDS-PAGE, under reducing conditions, wild-type and C172A mutant enzyme each behave as dimers under nonreducing conditions)
Molecular weight: 24000 Da (1 * 24000, SDS-PAGE, under reducing conditions, wild-type and C172A mutant enzyme each behave as dimers under nonreducing conditions)
pI: 8.35 (isoform D from wild-type and active mutant C24S); 8.65 (isoform C from wild-type and active mutant C24S and isoforms C from mutants C24S/C172A and C172A); 8.85 (isoform B from wild-type and active mutant C24S); 9.1 (isoform A from wild-type and active mutant C24S and isoforms A from mutants C24S/C172A and C172A)
Crystal structure: double mutant C24S/C172A
Cloning: expression in Escherichia coli
Purification: recombinant enzymes; wild-type and 3 mutant enzymes

Skern, T.; Liebig, H.D. Picornains 2A and 3C (1994), Methods Enzymol., 244, 583-595.
Organisms: coxsackievirus, echovirus, Encephalomyocarditis virus, Enterovirus C, Foot-and-mouth disease virus, Hepatovirus A, Mengo virus, Theiler's encephalomyelitis virus, enterovirus, picornaviridae
Protein: human rhinovirus [enterovirus]; overview [picornaviridae]
Natural substrates and products: activated transcription factor TFIIIC + H2O -> ? (in HeLa-cells, poliovirus enzyme, involved in shut-off of host-cell transcription) [Enterovirus C]; picornavirus polyprotein + H2O -> hydrolyzed picornavirus polyprotein (involved in proteolytic processing of virus polyprotein) [Foot-and-mouth disease virus, Enterovirus C, Encephalomyocarditis virus, enterovirus, Hepatovirus A, coxsackievirus, echovirus, Mengo virus, Theiler's encephalomyelitis virus, picornaviridae]
Substrates and products: activated transcription factor TFIIIC + H2O -> ? (in HeLa-cells, poliovirus enzyme) [Enterovirus C]; cardiovirus polyprotein + H2O -> ? [Foot-and-mouth disease virus, Enterovirus C, Encephalomyocarditis virus, Hepatovirus A, coxsackievirus, echovirus, Mengo virus, Theiler's encephalomyelitis virus, picornaviridae]; cardiovirus polyprotein + H2O -> ? (cleavage specificity) [enterovirus]; encephalomyocarditis virus polyprotein + H2O -> ? (cleavage sites: Gln-Gly, Glu-Ser and Glu-Ala) [Encephalomyocarditis virus]; enterovirus polyprotein + H2O -> ? [Foot-and-mouth disease virus, Enterovirus C, Encephalomyocarditis virus, Hepatovirus A, coxsackievirus, echovirus, Mengo virus, Theiler's encephalomyelitis virus, picornaviridae]; enterovirus polyprotein + H2O -> ? (cleavage specificity) [enterovirus]; histone protein H3 + H2O -> ? (in BHK-cells, foot-and-mouth-disease virus enzyme) [Foot-and-mouth disease virus]; peptides derived from polyprotein cleavage sites + H2O -> ? [enterovirus]; picornavirus polyprotein + H2O -> hydrolyzed picornavirus polyprotein [Foot-and-mouth disease virus, Enterovirus C, Encephalomyocarditis virus, enterovirus, Hepatovirus A, coxsackievirus, echovirus, Mengo virus, Theiler's encephalomyelitis virus, picornaviridae]; poliovirus polyprotein + H2O -> hydrolyzed poliovirus polyprotein (initial cleavage at 2C-3A and 2B-2C, followed by 3A-3B and/or 3C-3D) [Enterovirus C]; rhinovirus polyprotein + H2O -> ? (cleavage specificity) [enterovirus]
Inhibitors (-): chymostatin [enterovirus]; Elastinal [enterovirus]; Hg2+ [coxsackievirus, echovirus, Encephalomyocarditis virus, enterovirus, Enterovirus C, Foot-and-mouth disease virus, Hepatovirus A, Mengo virus, picornaviridae, Theiler's encephalomyelitis virus]; iodoacetamide [coxsackievirus, echovirus, Encephalomyocarditis virus, enterovirus, Enterovirus C, Foot-and-mouth disease virus, Hepatovirus A, Mengo virus, picornaviridae, Theiler's encephalomyelitis virus]; no inhibition by Triton X-100, that inhibits picornain 3CD [enterovirus]; NEM [coxsackievirus, echovirus, Encephalomyocarditis virus, enterovirus, Enterovirus C, Foot-and-mouth disease virus, Hepatovirus A, Mengo virus, picornaviridae, Theiler's encephalomyelitis virus]
KM: 0.25-2.6 mM for peptides derived from polyprotein cleavage sites [enterovirus]
Localisation: membrane (recombinant enzyme) [Foot-and-mouth disease virus, Enterovirus C, Encephalomyocarditis virus, enterovirus, Hepatovirus A, coxsackievirus, echovirus, Mengo virus, Theiler's encephalomyelitis virus, picornaviridae]; membrane (rhinovirus, expressed in Escherichia coli) [enterovirus]; soluble (recombinant enzyme) [Foot-and-mouth disease virus, Enterovirus C, Encephalomyocarditis virus, enterovirus, Hepatovirus A, coxsackievirus, echovirus, Mengo virus, Theiler's encephalomyelitis virus, picornaviridae]
pH optimum: 7-8 [Enterovirus C, enterovirus]
Cloning: expressed in Escherichia coli or BL21(D3) [Enterovirus C]; expressed in HeLa cells [Foot-and-mouth disease virus, Enterovirus C, Encephalomyocarditis virus, enterovirus, Hepatovirus A, coxsackievirus, echovirus, Mengo virus, Theiler's encephalomyelitis virus, picornaviridae]
Purification: as expressed in Escherichia coli [enterovirus]; from Escherichia coli membrane fraction [enterovirus]; recombinant enzyme [Enterovirus C]; recombinant enzyme from Escherichia coli in soluble form [Enterovirus C]; recombinant enzyme from infected HeLa cells, to near homogeneity [Enterovirus C]

Schultheiss, T.; Kusov, Y.Y.; Gauss-Muller, V. Proteinase 3C of hepatitis A virus (HAV) cleaves the HAV polyprotein P2-P3 at all sites including VP1/2A and 2A/2B (1994), Virology, 198, 275-281.
Organisms: Hepatovirus A
Natural substrates and products: hepatitis A virus polyprotein + H2O -> ? (involved in primary cleavages yielding precursors of structural proteins, it mediates all secondary cleavages yielding mature structural and functional proteins)
Substrates and products: hepatitis A virus deltaVP1-P2-P3 polyprotein fragment + H2O -> hepatitis A virus proteins2BC + hepatitis A virus proteins P3* + hepatitis A virus proteins 2B + hepatitis A virus proteins deltaVP1-2A + hepatitis A virus proteins 2A (putative primary cleavage sites within P2 region are VP1-2A, 2A/2B, i.e. Gln745-Ser and Gln836-Ala); hepatitis A virus P2-P3 precursor polyprotein + H2O -> ? (trans-cleavage, rapid cleavage at P2/P3 junction, the 3A/3B, 3B/3C and 3C/3D sites are less efficiently cleaved, the hepatitis A virus enzyme has a broader activity profile than enzymes of other picornaviruses, recombinant enzyme cleaves all putative cleavage sites of the polyprotein); the pattern of proteolytic products of polyprotein processing in recombinant systems and in infected cells differs, mature protease 3C is produced in bacteria, but cleavage is arrested at 3ABC intermediate in eukaryotic system
Localisation: soluble (recombinant enzyme)
pI: 8.5 (isoelectric focusing)
Stability: enzyme is less stable in eukaryotic cells than in bacteria

Matthews, D.A.; Smith, W.W.; Ferre, R.A.; Condon, B.; Budahazi, G.; Sisson, W.; Villafranca, J.E.; Janson, C.A.; McElroy, H.E.; Gribskov, C.L.; Worland, S. Structure of human rhinovirus 3C protease reveals a trypsin-like polypeptide fold, RNA-binding site, and means for cleaving precursor polyprotein (1994), Cell, 77, 761-771.
Organisms: enterovirus
Protein: human rhinovirus; type 14
Substrates and products: human rhinovirus 3CD polyprotein fragment + H2O -> ? (recombinant enzyme HRV-14, structure/mechanism study)
Localisation: inclusion body (recombinant enzyme, expressed in Escherichia coli)
Cloning: expression as a fusion protein in Escherichia coli
Purification: from Escherichia coli inclusion bodies

Schultheiss, T.; Sommergruber, W.; Kusov, Y.Y.; Gauss-Müller, V. Cleavage specificity of purified recombinant hepatitis A virus 3C proteinase on natural substrates (1995), J. Virol., 69, 1727-1733.
Organisms: Hepatovirus A
Protein: recombinant enzyme
Natural substrates and products: hepatitis A virus polyprotein + H2O -> ? (processing relies on protease 3C as single proteinase controlled in a concentration-dependent manner)
Substrates and products: hepatitis A virus deltaP1-2AB polyprotein fragment + H2O -> hepatitis A virus protein 2A + hepatitis A virus proteins deltaVP1-2A + hepatitis A virus proteins 2BC + hepatitis A virus protein 2 + hepatitis A virus protein 2B (C-terminally truncated protein); hepatitis A virus deltaVP1-P2-P3 polyprotein fragment + H2O -> hepatitis A virus proteins2BC + hepatitis A virus proteins P3* + hepatitis A virus proteins 2B + hepatitis A virus proteins deltaVP1-2A + hepatitis A virus proteins 2A (deltaVP1-P2-P3*, C-terminally truncated protein); hepatitis A virus deltaVP1-P2-P3*my polyprotein fragment + H2O -> hepatitis A virus protein 2BC + hepatitis A virus proteins P3*my + hepatitis A virus proteins 2B + hepatitis A virus proteins deltaVP1-2A + hepatitis A virus proteins 2A (C-terminally truncated protein, proteolytically inactive substrate, kinetics, yields the same products as active polyprotein precursor deltaVP1-P2-P3*; product: P3my and deltaVP1-2A are intermediates); hepatitis A virus P1-2AB* polyprotein fragment + H2O -> hepatitis A virus protein VP3 + hepatitis A virus proteins VP0 + hepatitis A virus proteins VP1-2A + hepatitis A virus proteins VP0-VP3 + hepatitis A virus proteins P1-2A + hepatitis A virus proteins 2A (C-terminally truncated protein, cleavage sites: VPO/VP3, VP3/VP1, 2A/2B, less efficient are VP1/2A and 2B/2C, via 2BC); hepatitis A virus P1-2ABC* polyprotein fragment + H2O -> hepatitis A virus protein VP3 + hepatitis A virus proteins VP0 + hepatitis A virus proteins VP1-2A + hepatitis A virus proteins VP0-VP3 + hepatitis A virus proteins P1-2A + hepatitis A virus proteins 2A + hepatitis A virus proteins 2BC (C-terminally truncated protein, cleavage sites: VPO/VP3, VP3/VP1, 2A/2B, less efficient are VP1/2A and 2B/2C, via 2BC); hepatitis A virus P1-P2 precursor polyprotein + H2O -> hepatitis A virus protein 2A + hepatitis A virus protein 2B + hepatitis A virus protein 2C + hepatitis A virus protein 3ABC + hepatitis A virus protein 3D (most effective cleavage at 2A/2B and 2C/3A sites; product: via respective intermediate products); hepatitis A virus polyprotein + H2O -> hepatitis A virus protein P1-2A + hepatitis A virus protein P3 + hepatitis A virus protein 2BC + hepatitis A virus protein 3D + hepatitis A virus protein 3ABC (cleavage of P2-P3 domain, cleaves primary cleavage site and all secondary sites within P2 as well as the 3C/3D junction; product: followed by hepatitis A virus protein 2B and hepatitis A virus protein 2C and later by hepatitis A virus protein VP0 and hepatitis A virus protein VP3, enzyme-concentration dependent product formation); Lys-Gly-Leu-Phe-Ser-Gln-Ala-Lys-Ile-Ser-Leu-Phe-Tyr-Thr + H2O -> Lys-Gly-Leu-Phe-Ser-Gln + Ala-Lys-Ile-Ser-Leu-Phe-Tyr-Thr
Subunits: x * 26000, SDS-PAGE
Molecular weight: enzyme structure; 26000 Da (x * 26000, SDS-PAGE)
Cloning: expression in Escherichia coli
Purification: 2 isoforms, as expressed in Escherichia coli; recombinant enzymes

Allaire, M.; Chernaia, M.M.; Malcolm, B.A.; James, M.N.G. Picornaviral 3C cysteine proteinases have a fold similar to chymotrypsin-like serine proteinases (1994), Nature, 369, 72-76.
Organisms: Hepatovirus A
Substrates and products: catalytic sites: Cys172 (nucleophile) and His44 (general base), His191 defines Gln-residue specificity
Crystal structure: double mutant C24S/C172A

Kreisberg, R.; Shocken, M.; Schomburg, D.; Arad, D. Mechanistic and structural features of the picornaviral 3C protease (1995), Spec. Publ. -R. Soc. Chem., 148, 110-122.
Organisms: picornaviridae

Pallai, P.V.; Burkhardt, F.; Skoog, M.; Schreiner, K.; Bax, P.; Cohen, K.A.; Hansen, G.; Palladino, D.E.H.; Harris, K.S.; Nicklin, M.J.; Wimmer, E. Cleavage of synthetic peptides by purified poliovirus 3C proteinase (1989), J. Biol. Chem., 264, 9738-9741.
Organisms: Enterovirus C
Protein: recombinant enzyme
Substrates and products: acetyl-Arg-Ser-Tyr-Phe-Ala-Gln-Ile-Gln-Gly-Glu-Ile-Gln-Trp-Met-Arg-Pro-NH2 + H2O -> acetyl-Arg-Ser-Tyr-Phe-Ala-Gln-Ile-Gln + Gly-Glu-Ile-Gln-Trp-Met-Arg-Pro-NH2 (corresponding to poliovirus type 2 polyprotein cleavage site 3C/3D); acetyl-Asn-Cys-Met-Glu-Ala-Leu-Phe-Gln-Gly-Pro-Leu-Gln-Tyr-Lys-Asp-Leu-NH2 + H2O -> acetyl-Asn-Cys-Met-Glu-Ala-Leu-Phe-Gln + Gly-Pro-Leu-Gln-Tyr-Lys-Asp-Leu-NH2 (corresponding to poliovirus type 2 polyprotein cleavage site 2C/3A); acetyl-Glu-Ile-Pro-Tyr-Ala-Ile-Glu-Gln-Gly-Asp-Ser-Trp-Leu-Lys-Lys-Phe-NH2 + H2O -> acetyl-Glu-Ile-Pro-Tyr-Ala-Ile-Glu-Gln + Gly-Asp-Ser-Trp-Leu-Lys-Lys-Phe-NH2 (best substrate, corresponding to poliovirus type 2 polyprotein cleavage site 2B/2C); acetyl-Ile-Arg-Thr-Ala-Lys-Val-Gln-Gly-Pro-Gly-Phe-Asp-Tyr-Ala-Val-NH2 + H2O -> acetyl-Ile-Arg-Thr-Ala-Lys-Val-Gln + Gly-Pro-Gly-Phe-Asp-Tyr-Ala-Val-NH2 (corresponding to poliovirus type 2 polyprotein cleavage site 3B/3C); acetyl-Met-Glu-Ala-Leu-Phe-Gln-Gly-Pro-Leu-Gln-Tyr-Lys-Asp-Leu-NH2 + H2O -> acetyl-Met-Glu-Ala-Leu-Phe-Gln + Gly-Pro-Leu-Gln-Tyr-Lys-Asp-Leu-NH2 (corresponding to poliovirus type 2 polyprotein cleavage site 2C/3A); acetyl-Thr-Ile-Arg-Thr-Ala-Lys-Val-Gln-Gly-Pro-Gly-Phe-Asp-Tyr-Ala-Val-NH2 + H2O -> acetyl-Thr-Ile-Arg-Thr-Ala-Lys-Val-Gln + Gly-Pro-Gly-Phe-Asp-Tyr-Ala-Val-NH2 (corresponding to poliovirus type 2 polyprotein cleavage site 3B/2C); acetyl-Tyr-Glu-Glu-Glu-Ala-Met-Glu-Gln-Gly-Ile-Ser-Asn-Tyr-Ile-Glu-Ser-NH2 + H2O -> acetyl-Tyr-Glu-Glu-Glu-Ala-Met-Glu-Gln + Gly-Ile-Ser-Asn-Tyr-Ile-Glu-Ser-NH2 (corresponding to poliovirus type 2 polyprotein cleavage site 2A/2B); acetyl-Tyr-Lys-Leu-Phe-Ala-Gly-His-Gln-Gly-Ala-Tyr-Thr-Gly-Leu-Phe-Asn-NH2 + H2O -> acetyl-Tyr-Lys-Leu-Phe-Ala-Gly-His-Gln + Gly-Ala-Tyr-Thr-Gly-Leu-Phe-Asn-NH2 (corresponding to poliovirus type 2 polyprotein cleavage site 3A/3B); no hydrolysis of acetyl-Arg-Ser-Tyr-Phe-Thr-Gln-Ile-Gln-Gly-Glu-Ile-Gln-Trp-Met-Arg-Pro-NH2; poliovirus polyprotein + H2O -> hydrolyzed poliovirus polyprotein (cleavage map)

Grubman, M.J.; Zellner, M.; Bablanian, G.; Mason, P.W.; Piccone, M.E. Identification of the active-site residues of the 3C proteinase of foot-and-mouth disease virus (1995), Virology, 213, 581-589.
Organisms: Foot-and-mouth disease virus
Organism: wild-type and mutant

Malcolm, B.A.; Lowe, C.; Shechosky, S.; McKay, R.T.; Yang, C.C.; Shah, V.J.; Simon, R.J.; Vederas, J.C.; Santi, D.V. Peptide aldehyde inhibitors of hepatitis A virus 3C proteinase (1995), Biochemistry, 34, 8172-8179.
Organisms: enterovirus, Hepatovirus A
Protein: recombinant enzyme [enterovirus]; recombinant enzyme; wild-type and 3 mutants: C24S [Hepatovirus A]
Substrates and products: acetyl-Arg-Pro-Val-Val-Val-Gln-Gly-Pro-Asn-NH2 + H2O -> ? (human rhinovirus) [enterovirus]; acetyl-Glu-Leu-Arg-Thr-Gln-Ser-Phe-Ser-NH2 + H2O -> ? (hepatitis A virus) [Hepatovirus A]
Inhibitors (-): (4S)-4-(acetylamino)-N,N-dimethyl-5-oxopentanamide (hepatitis A virus) [Hepatovirus A]; acetyl-Ala-Ala-Ala-(N,N'-dimethylglutaminal) [Hepatovirus A]; acetyl-Leu-Ala-Ala-(N,N'-dimethylglutaminal) [Hepatovirus A]; no inhibition by acetyl-Leu-Ala-Ala-Gln'-thioester [enterovirus, Hepatovirus A]
Ki: 0.000042 mM for acetyl-Leu-Ala-Ala-(N,N'-dimethylglutaminal) (25°C, mutant enzyme C24S) [Hepatovirus A]
Variants: C24S (mutant enzyme in which the nonessential surface cysteine is replaced with serine and which exhibits catalytic parameters identical to those of wild-type enzyme) [Hepatovirus A]

Miyashita, K.; Okunishi, J.; Utsumi, R.; Komano, T.; Tamura, T.; Satoh, N. Cleavage specificity of coxsackievirus 3C proteinase for peptide substrate (1996), Biosci. Biotechnol. Biochem., 60, 705-707.
Organisms: coxsackievirus
Protein: recombinant enzyme
Substrates and products: acetyl-Glu-Ala-Leu-Phe-Gln-Gly-Gly-NH2 + H2O -> acetyl-Glu-Ala-Leu-Phe-Gln + Gly-Gly-NH2 (as good as acetyl-Glu-Ala-Leu-Phe-Gln-Gly-Pro-Pro-Val); acetyl-Glu-Ala-Leu-Phe-Gln-Gly-NH2 + H2O -> acetyl-Glu-Ala-Leu-Phe-Gln + Gly-NH2; acetyl-Glu-Ala-Leu-Phe-Gln-Gly-Pro-NH2 + H2O -> acetyl-Glu-Ala-Leu-Phe-Gln + Gly-Pro-NH2; acetyl-Glu-Ala-Leu-Phe-Gln-Gly-Pro-Pro-Val + H2O -> acetyl-Glu-Ala-Leu-Phe-Gln + Gly-Pro-Pro-Val (sequence corresponding to 2C/3A cleavage site of polyprotein); acetyl-Glu-Ala-Leu-Phe-Gln-NH2 + H2O -> acetyl-Glu-Ala-Leu-Phe-Gln + NH3 (cleavage with reduced but significant efficiency, better substrate than acetyl-Glu-Ala-Leu-Phe-Gln-Gly-NH2); no hydrolysis of acetyl-Glu-Ala-Leu-Phe-Glu-Gly-Pro

Malcolm, B.A. The picornaviral 3C proteinases: cysteine nucleophiles in serine proteinase folds (1995), Protein Sci., 4, 1439-1445.
Organisms: picornaviridae

Hill, R.D.; Vederas, J.C. Azodicarboxamides: a new class of cysteien proteinase inhibitor for hepatitis A virus and human thinovirus 3C enzymes (1999), J. Org. Chem., 64, 9538-9546.
Organisms: enterovirus, Hepatovirus A
Protein: human rhinovirus [enterovirus]
Natural substrates and products: hepatitis A virus polyprotein + H2O -> ? (the enzyme is essential for viral maturation and infectivity through the cleavage of polyprotein precursor) [Hepatovirus A]; picornavirus polyprotein + H2O -> hydrolyzed picornavirus polyprotein [Hepatovirus A]; picornavirus polyprotein + H2O -> hydrolyzed picornavirus polyprotein (the enzyme is essential for viral maturation and infectivity through the cleavage of polyprotein precursor) [enterovirus]
Inhibitors (-): (E)-2-({2-acetyl-1-[3-(dimethylamino)-3-oxopropyl]hydrazinyl}carbonyl)-N-(2-phenylethyl)diazenecarboxamide (potent, irreversible inhibitors with IC50 values in the low micromolar range, probably act by adding the active site thiol to the azo moiety in a Michael fashion to give a covalent complex) [enterovirus]